MNXR204477: reaction in the MetaNetX namespace

Reaction: cerivastatin-M1 + H(+) + O2 + NADPH = cerivastatin-M24 + NADP(+) + H2O
Mass and charge balanced.

The same reaction in each source database:
- VMH CRVS1M24hc: O2 + h + Nicotinamide adenine dinucleotide phosphate - reduced + cerivastatin-M1 => Water + Nicotinamide adenine dinucleotide phosphate + cerivastatin-M24
